Organism: Escherichia coli K-12
EC: 3.5.4.26; 1.1.1.193
Copies in the complex: 2

## Reactions catalysed
2,5-Diamino-6-hydroxy-4-(5-phosphoribosylamino)pyrimidine + Water + Hydrogen Ion => 5-Amino-6-(5'-phosphoribosylamino)uracil + Ammonium
2,5-Diamino-6-(5'-phosphoribosylamino)-4-pyrimidineone + Water + Hydrogen Ion => Ammonium + 5-Amino-6-(5'-phosphoribosylamino)uracil
5-Amino-6-(5'-phosphoribosylamino)uracil + Hydrogen Ion + NADPH => NADP + 5-Amino-6-(5'-phosphoribitylamino)uracil

## Function
Involved in zinc ion binding. Converts 2,5-diamino-6-(ribosylamino)-4(3h)-pyrimidinone 5'-phosphate into 5-amino-6-(ribosylamino)-2,4(1h,3h)- pyrimidinedione 5'-phosphate.

Enzyme or complex:  fused diaminohydroxyphosphoribosylaminopyrimidine deaminase / 5-amino-6-(5-phosphoribosylamino)uracil reductase (Riboflavin biosynthesis protein ribD, ribD, UniProt P25539)